Smad5: innate immunity interactions
Curated in InnateDB. Organism: Mus musculus.

Map3k7 physically interacts with Smad5 (physical interaction). coimmunoprecipitation, kidney cell line, PMID 15911626
Smad4 interacts with Smad5 (physical association). anti tag coimmunoprecipitation, epithelial cell, cervical cancer cell line, PMID 19661464
Smad5 physically interacts with Hoxa13 (physical interaction). two hybrid, PMID 16087734
Smad5 physically interacts with Hoxd13 (physical interaction). two hybrid, PMID 16087734
Tbx20 interacts with Smad5 (physical association). pull down, epithelial cell, cervical cancer cell line, PMID 19661464; anti tag coimmunoprecipitation, epithelial cell, cervical cancer cell line, PMID 19661464